cnnm4b (ZFIN:ZDB-GENE-070705-181)
GO-CAM causal activity model. Organism: Danio rerio.

Annotated activities:
- cnnm4b acts causally upstream of or within retina development in camera-type eye [PMID 19200527]